Enzyme: exo beta-1,2-glucooligosaccharide sophorohydrolase (non-reducing end)
EC 3.2.1.214
Class: Hydrolases > Glycosylases > Glycosidases, i.e. enzymes that hydrolyse O- and S-glycosyl compounds
Systematic name: exo (1->2)-beta-D-glucooligosaccharide sophorohydrolase (non-reducing end)

## Reaction
- [(1->2)-beta-D-glucosyl]n + H2O = sophorose + [(1->2)-beta-D-glucosyl]n-2

## Reactions in KEGG
- 1,2-beta-D-Glucan + H2O <=> Sophorose + 1,2-beta-D-Glucan (R12634)

## Substrates
- [(1->2)-beta-D-glucosyl]n; H2O

## Products
- sophorose; [(1->2)-beta-D-glucosyl]n-2

## Comment
- The enzyme, characterized from the bacterium Parabacteroides distasonis, specifically hydrolyses (1->2)-beta-D-glucooligosaccharides to sophorose. The best substrates are the tetra- and pentasaccharides. The enzyme is not able to cleave the trisaccharide, and activity with longer linear (1->2)-beta-D-glucans is quite low. This enzyme acts in exo mode and is not able to hydrolyse cyclic (1->2)-beta-D-glucans.

## Orthologs
- exo beta-1,2-glucooligosaccharide sophorohydrolase (non-reducing end) (K24289)

## History
- EC 3.2.1.214 created 2020

## References
- Shimizu H et al. Characterization and Structural Analysis of a Novel exo-Type Enzyme Acting on beta-1,2-Glucooligosaccharides from Parabacteroides distasonis. Biochemistry 57:3849-3860 (2018) PMID:29763309
